fusaridione A, (3R,5S)-5-(4-hydroxybenzyl)-3-methyl-3-((2E,4E,6E,8E,10E)-4,8,10-trimethyldodeca-2,4,6,8,10-pentaenoyl)pyrrolidine-2,4-dione biosynthetic gene cluster from Fusarium heterosporum (MIBiG BGC0000992)

Organism: Fusarium heterosporum (NCBI taxon 42747)
Biosynthetic class: NRPS, Type I; PKS
Locus: AY700570.3
Annotation: completeness unknown, quality questionable.

Compounds
fusaridione A: C27H31NO4, 433.2253 Da; SMILES C/C=C(\C)/C=C(\C)/C=C/C=C(\C)/C=C/C(=O)[C@@]1(C(=O)[C@@H](NC1=O)CC2=CC=C(C=C2)O)C; database ids pubchem:5458342, pubchem:91819845
(3R,5S)-5-(4-hydroxybenzyl)-3-methyl-3-((2E,4E,6E,8E,10E)-4,8,10-trimethyldodeca-2,4,6,8,10-pentaenoyl)pyrrolidine-2,4-dione: C27H33NO5, 451.2359 Da; SMILES C/C=C(/C=C(/C=C/C=C(/C=C/C(C(C)C(N[C@H](CC1=CC=C(O)C=C1)C(O)=O)=O)=O)C)C)C

Genes, in cluster order
gFH322 (AGO65982.1; 627 aa, - strand): putative multicopper oxidase
gFH333 (AGO65983.1; 585 aa, + strand): putative multicopper oxidase
fsdR (AAV66104.2; 520 aa, - strand): putative fungal transcription factor
gFH335 (AAV66105.2; 628 aa, - strand): hypothetical protein
gFH336 (AGO65984.1; 541 aa, + strand): putative CoA-transferase-like protein. predicted role: biosynthetic, additional
gFH337 (AGO65985.1; 593 aa, - strand): putative nucleoside phosphorylase-like protein
gFH339 (AGO65986.1; 747 aa, - strand): putative monooxygenase. predicted role: other
gFH340 (AGO65987.1; 702 aa, + strand): putative metal-dependent hydrolase
fsdK (AAV66102.1; 452 aa, - strand): putative dimethylallyltransferase. predicted role: biosynthetic; domains dmat
fsdD (AAV66107.2; 284 aa, - strand): putative methyltransferase
fsdH (AGO65988.1; 564 aa, + strand): putative cytochrome p450. predicted role: biosynthetic, additional; domains p450
fsdG (AGO65989.1; 509 aa, + strand): putative MFS transporter. predicted role: transport
fsdS (AAV66110.2; 4005 aa, + strand): fusaridione A synthetase. predicted role: biosynthetic; domain order PKS_KS(Iterative-KS) - PKS_AT - PKS_DH - cMT - PKS_KR - PKS_PP - Condensation_LCL - AMP-binding - PP-binding - TD
gFH438 (AGO65990.1; 581 aa, + strand): hypothetical protein
fsdC (AGO65991.1; 381 aa, - strand): putative enoylreductase-like protein. predicted role: biosynthetic, additional; domain order PKS_ER
gFH350 (AGO65992.1; 2454 aa, - strand): putative ankyrin-repeat containing protein

Assembly line
Module Unk01 on fsdS (NRPS type1): adenylation selecting tyrosine

References: PMID 15724180, PMID 23614392